A logical model

Compartments: extracellular; cytosol

Species
- NGF [extracellular]: symbol S_33; fixed. nerve growth factor
- RAS [cytosol]: symbol S_1; initial 0; levels 0-1. GTPase Ras
- FRS2 [cytosol]: symbol S_2; initial 0; levels 0-1. Fibroblast growth factor receptor substrate 2 Gene: FRS2 UniProt ID: Q8WU20 Gene ID: 10818 Gene ID: 10818
- ZFP36 [cytosol]: symbol S_3; initial 0; levels 0-1. Tristetraprolin Gene: ZFP36 UniProt ID: P26651 Gene ID: 7538
- JUNB [cytosol]: symbol S_4; initial 0; levels 0-1. Transcription factor jun-B Gene: JUNB UniProt ID: P17275 Gene ID: 3726
- Mmp3/10 [cytosol]: symbol S_5; initial 0; levels 0-1. matrix metallopeptidase 3/matrix metallopeptidase 10 (stromelysin 2) Stromelysin-1/Stromelysin-2 Gene: MMP3/MMP10 UniProt ID: P08254/P09238 Gene ID: 4314/4319
- TrkA [cytosol]: symbol S_6; initial 0; levels 0-1. tyrosine kinase receptor A Gene: NTRK1 UniProt ID: P04629 Gene ID: 4914
- Fosl1 [cytosol]: symbol S_7; initial 0; levels 0-1. Fos-related antigen 1 Gene: FOSL1 UniProt ID: P15407 Gene ID: 8061
- P53 [cytosol]: symbol S_8; initial 0; levels 0-1. Cellular tumor antigen p53 Gene: TP53 UniProt ID: P04637 Gene ID: 7157
- MEKK1 [cytosol]: symbol S_9; initial 0; levels 0-1. Mitogen-activated protein kinase kinase 1 Gene: MAP3K1 UniProt ID: Q13233 Gene ID: 4214
- JUND [cytosol]: symbol S_10; initial 0; levels 0-1. Transcription factor jun-D Gene: JUND UniProt ID: P17535 Gene ID: 3727
- KLF10 [cytosol]: symbol S_11; initial 0; levels 0-1. Krueppel-like factor 10 Gene: KLF10 UniProt ID: Q13118 Gene ID: 7071
- AP1 [cytosol]: symbol S_12; initial 0; levels 0-1. Activator Protein-1 AP1 is a general term for a dimeric transcription factor composed of Jun, Fos, or ATF.
- SHC [cytosol]: symbol S_13; initial 0; levels 0-1. SHC-transforming protein
- BTG2 [cytosol]: symbol S_14; initial 0; levels 0-1. BTG Family Member 2 Gene: BTG2 UniProt ID: P78543 Gene ID: 7832
- Dusp6 [cytosol]: symbol S_15; initial 0; levels 0-1. Dual specificity protein phosphatase 6 Gene: DUSP6 UniProt ID: Q16828 Gene ID: 1848
- G(i/o) [cytosol]: symbol S_16; initial 0; levels 0-1. Family of heterotrimeric G-proteins
- SOS [cytosol]: symbol S_17; initial 0; levels 0-1. Son of sevenless Gene: SOS1 UniProt ID: Q07889 Gene ID: 6654
- uPAR [cytosol]: symbol S_18; initial 0; levels 0-1. Urokinase plasminogen activator receptor.
- DAG [cytosol]: symbol S_19; initial 0; levels 0-1. diacylglycerol
- MEKK4 [cytosol]: symbol S_20; initial 0; levels 0-1. Mitogen-activated protein kinase kinase 4 Gene: MAP3K4 UniProt ID: Q9Y6R4 Gene ID: 4216
- Npy [cytosol]: symbol S_21; initial 0; levels 0-1. Pro-neuropeptide Y Gene: NPY UniProt ID: P01303 Gene ID: 4852
- RSK [cytosol]: symbol S_22; initial 0; levels 0-1. ribosomal s6 kinase
- KLF2 [cytosol]: symbol S_23; initial 0; levels 0-1. Krueppel-like factor 2 Gene: KLF2 UniProt ID: Q9Y5W3 Gene ID: 10365
- MSK1/2 [cytosol]: symbol S_24; initial 0; levels 0-1. Ribosomal protein S6 kinase alpha-5/Ribosomal protein S6 kinase alpha-4 Gene: RPS6KA5/RPS6KA4 UniProt ID: O75582/O75676 Gene ID: 9252/8986
- NPYY1 [cytosol]: symbol S_25; initial 0; levels 0-1. Neuropeptide Y receptor type 1 Gene: NPY1R UniProt ID: P25929 Gene ID: 4886
- Stat3 [cytosol]: symbol S_26; initial 0; levels 0-1. Signal transducer and activator of transcription 3 Gene: STAT3 UniProt ID: P40763 Gene ID: 6774
- Mapk3k [cytosol]: symbol S_27; initial 0; levels 0-1. Mitogen-activated protein kinase kinase kinase 3 Gene: MAP3K3 UniProt D: Q99759 Gene ID: 4215
- KLF4 [cytosol]: symbol S_28; initial 0; levels 0-1. Krueppel-like factor 4 Gene: KLF4 UniProt ID: O43474 Gene ID: 9314
- MKK6 [cytosol]: symbol S_29; initial 0; levels 0-1. Dual specificity mitogen-activated protein kinase kinase 6 Gene: MAP2K6 UniProt ID: P52564 Gene ID: 9064
- JNK [cytosol]: symbol S_30; initial 0; levels 0-1. c-Jun N-terminal kinase
- ATF2 [cytosol]: symbol S_31; initial 0; levels 0-1. Cyclic AMP-dependent transcription factor ATF-2 Gene: ATF2 UniProt ID: P15336 Gene ID: 1386
- MKK7 [cytosol]: symbol S_32; initial 0; levels 0-1. Dual specificity mitogen-activated protein kinase kinase 7 Gene: MAP2K7 UniProt ID: O14733 Gene ID: 6885
- uPA/PLAT [cytosol]: symbol S_34; initial 0; levels 0-1. Urokinase plasminogen activator/Tissue-type plasminogen activator Gene: PLAU/PLAT UniProt ID: P00749/P00750 Gene ID: 5328/5327
- FAK [cytosol]: symbol S_35; initial 0; levels 0-1. Focal adhesion kinase 1 Gene: PTK2 UniProt ID: Q05397 Gene ID: 5747
- PI3K [cytosol]: symbol S_36; initial 0; levels 0-1. phosphoinositide 3-kinase
- Plasmin [cytosol]: symbol S_37; initial 0; levels 0-1. Plasminogen Gene: PLG UniProt ID: P00747 Gene ID: 5340
- KLF5 [cytosol]: symbol S_38; initial 0; levels 0-1. Krueppel-like factor 5 Gene: KLF5 UniProt ID: Q13887 Gene ID: 688
- ARC [cytosol]: symbol S_39; initial 0; levels 0-1. Activity-regulated cytoskeleton-associated protein Gene: ARC UniProt ID: Q7LC44 Gene ID: 23237
- C3G [cytosol]: symbol S_40; initial 0; levels 0-1. Rap guanine nucleotide exchange factor 1 Gene: RAPGEF1 UniProt ID: Q13905 Gene ID: 2889
- Ca2+ [cytosol]: symbol S_41; initial 0; levels 0-1. Calcium ion
- FOS [cytosol]: symbol S_42; initial 0; levels 0-1. Proto-oncogene c-Fos Gene: FOS UniProt OD: P01100 Gene ID: 2353
- Egr1 [cytosol]: symbol S_43; initial 0; levels 0-1. Early growth response protein 1 Gene: EGR1 UniProt ID: P18146 Gene ID: 1958
- KLF6 [cytosol]: symbol S_44; initial 0; levels 0-1. Krueppel-like factor 6 Gene: KLF6 UniProt ID: Q99612 Gene ID: 1316
- CREB [cytosol]: symbol S_45; initial 0; levels 0-1. Cyclic AMP-responsive element-binding protein Gene: CREB1 UniProt ID: P16220 Gene ID: 1385
- RAP1 [cytosol]: symbol S_46; initial 0; levels 0-1. Telomeric repeat-binding factor 2-interacting protein 1 Gene: TERF2IP UniProt ID: Q9NYB0 Gene ID: 54386
- PLC [cytosol]: symbol S_47; initial 0; levels 0-1. phospholipase C
- RAF [cytosol]: symbol S_48; initial 0; levels 0-1. RAF proto-oncogene serine/threonine-protein kinase Gene: RAF1 UniProt ID: P04049 Gene ID: 5894
- PKC [cytosol]: symbol S_49; initial 0; levels 0-1. protein kinase C
- CITED2 [cytosol]: symbol S_50; initial 0; levels 0-1. Cbp/p300-interacting transactivator 2 Gene: CITED2 UniProt ID: Q99967 Gene ID: 10370
- AKT [cytosol]: symbol S_51; initial 0; levels 0-1. protein kinase B
- Maff [cytosol]: symbol S_52; initial 0; levels 0-1. Transcription factor MafF Gene: MAFF UniProt ID: Q9ULX9 Gene ID: 23764
- ECM [cytosol]: symbol S_53; initial 0; levels 0-1. extracellular matrix
- RAC1 [cytosol]: symbol S_54; initial 0; levels 0-1. Ras-related C3 botulinum toxin substrate 1 Gene: RAC1 UniProt ID: P63000 Gene ID: 5879
- P38 [cytosol]: symbol S_55; initial 0; levels 0-1. P38 mitogen-activated protein kinases
- MYC [cytosol]: symbol S_56; initial 0; levels 0-1. Myc proto-oncogene protein Gene: MYC UniProt ID: P01106 Gene ID: 4609
- ERK [cytosol]: symbol S_57; initial 0; levels 0-1. extracellular signal-regulated kinase
- ETS1 [cytosol]: symbol S_58; initial 0; levels 0-1. Protein C-ets-1 Gene: ETS1 UniProt ID: P14921 Gene ID: 2113
- SRF [cytosol]: symbol S_59; initial 0; levels 0-1. Serum response factor Gene: SRF UniProt ID: P11831 Gene ID: 6722
- MEK [cytosol]: symbol S_60; initial 0; levels 0-1. mitogen-activated protein kinase kinase Gene: MAP2K1 UniProt ID: Q02750 Gene ID: 5604
- Itga1 [cytosol]: symbol S_61; initial 0; levels 0-1. Integrin, Alpha 1 Gene: ITGA1 UniProt ID: P56199 Gene ID: 3672
- GRB2 [cytosol]: symbol S_62; initial 0; levels 0-1. Growth factor receptor-bound protein 2 Gene: GRB2 UniProt ID: P62993 Gene ID: 2885

Logical rules
- RAS [cytosol]: level 1 if S_17 = 1; otherwise 0
   inputs: SOS [cytosol] (activates)
   SOS activates RAS.
- FRS2 [cytosol]: level 1 if S_6 = 1; otherwise 0
   inputs: TrkA [cytosol] (activates)
   TrkA activates FRS2.
- ZFP36 [cytosol]: level 1 if S_57 = 1 or S_30 = 1; otherwise 0
   inputs: ERK [cytosol] (activates), JNK [cytosol] (activates)
   ERK activates ZFP36. JNK activates ZFP36.
- JUNB [cytosol]: level 1 if S_30 = 1 or S_51 = 1 or S_57 = 1; otherwise 0
   inputs: ERK [cytosol] (activates), JNK [cytosol] (activates), AKT [cytosol] (activates)
   AKT activates JUNB. ERK activates JUNB. JNK activates JUNB.
- Mmp3/10 [cytosol]: level 1 if S_37 = 1; otherwise 0
   inputs: Plasmin [cytosol] (activates)
   Plasmin activates Mmp3/10.
- TrkA [cytosol]: level 1 if S_33 = 1; otherwise 0
   inputs: NGF [extracellular] (activates)
   NGF binds to TrkA.
- Fosl1 [cytosol]: level 1 if S_51 = 1 or S_57 = 1 or S_30 = 1; otherwise 0
   inputs: ERK [cytosol] (activates), JNK [cytosol] (activates), AKT [cytosol] (activates)
   JNK activates Fosl1. ERK activates Fosl1. AKT activates Fosl1.
- P53 [cytosol]: level 1 if S_51 = 1 or S_57 = 1 or S_30 = 1; otherwise 0
   inputs: ERK [cytosol] (activates), JNK [cytosol] (activates), AKT [cytosol] (activates)
   ERK activates P53. AKT activates P53. JNK activates P53.
- MEKK1 [cytosol]: level 1 if S_54 = 1; otherwise 0
   inputs: RAC1 [cytosol] (activates)
   RAC1 activates MEKK1.
- JUND [cytosol]: level 1 if S_57 = 1 or S_30 = 1; otherwise 0
   inputs: ERK [cytosol] (activates), JNK [cytosol] (activates)
   ERK activates JUND. JNK activates JUND.
- KLF10 [cytosol]: level 1 if S_30 = 1 or S_57 = 1 or S_51 = 1; otherwise 0
   inputs: ERK [cytosol] (activates), JNK [cytosol] (activates), AKT [cytosol] (activates)
   AKT activates KLF10. ERK activates KLF10. JNK activates KLF10.
- AP1 [cytosol]: level 1 if S_4 = 1 or S_42 = 1 or S_10 = 1 or S_7 = 1; otherwise 0
   inputs: JUND [cytosol] (activates), JUNB [cytosol] (activates), FOS [cytosol] (activates), Fosl1 [cytosol] (activates)
   FOS activates AP1. Fosl1 activates AP1. JUNB activates AP1. JUND activates AP1.
- SHC [cytosol]: level 1 if S_35 = 1 or S_6 = 1; otherwise 0
   inputs: TrkA [cytosol] (activates), FAK [cytosol] (activates)
   FAK activates SHC. TrkA activates SHC.
- BTG2 [cytosol]: level 1 if S_51 = 1 or S_30 = 1; otherwise 0
   inputs: JNK [cytosol] (activates), AKT [cytosol] (activates)
   AKT activates BTG2. JNK activates BTG2.
- Dusp6 [cytosol]: level 1 if S_58 = 1; otherwise 0
   inputs: ETS1 [cytosol] (activates)
   ETS1 activates Dusp6.
- G(i/o) [cytosol]: level 1 if S_25 = 1; otherwise 0
   inputs: NPYY1 [cytosol] (activates)
   NPYY1 activates G(i/o).
- SOS [cytosol]: level 1 if S_62 = 1; otherwise 0
   inputs: GRB2 [cytosol] (activates)
   GRB2 activates SOS.
- uPAR [cytosol]: level 1 if S_12 = 1; otherwise 0
   inputs: AP1 [cytosol] (activates)
   AP1 activates uPAR.
- DAG [cytosol]: level 1 if S_47 = 1; otherwise 0
   inputs: PLC [cytosol] (activates)
   PLC activates DAG.
- MEKK4 [cytosol]: level 1 if S_54 = 1; otherwise 0
   inputs: RAC1 [cytosol] (activates)
   RAC1 activates MEKK4.
- Npy [cytosol]: level 1 if S_12 = 1; otherwise 0
   inputs: AP1 [cytosol] (activates)
   AP1 activates Npy.
- RSK [cytosol]: level 1 if S_57 = 1; otherwise 0
   inputs: ERK [cytosol] (activates)
   ERK activates RSK.
- KLF2 [cytosol]: level 1 if S_30 = 1 or S_57 = 1 or S_51 = 1; otherwise 0
   inputs: ERK [cytosol] (activates), JNK [cytosol] (activates), AKT [cytosol] (activates)
   ERK activates KLF2. AKT activates KLF2. JNK activates KLF2.
- MSK1/2 [cytosol]: level 1 if S_57 = 1 or S_55 = 1; otherwise 0
   inputs: P38 [cytosol] (activates), ERK [cytosol] (activates)
   ERK activates MSK1/2. P38 activates MSK1/2.
- NPYY1 [cytosol]: level 1 if S_21 = 1; otherwise 0
   inputs: Npy [cytosol] (activates)
   Npy activates NPYY1.
- Stat3 [cytosol]: level 1 if S_30 = 1 or S_57 = 1; otherwise 0
   inputs: ERK [cytosol] (activates), JNK [cytosol] (activates)
   ERK activates Stat3. JNK activates Stat3.
- Mapk3k [cytosol]: level 1 if S_20 = 1; otherwise 0
   inputs: MEKK4 [cytosol] (activates)
   MEKK4 activates Mapk3k.
- KLF4 [cytosol]: level 1 if S_57 = 1 or S_51 = 1 or S_30 = 1; otherwise 0
   inputs: ERK [cytosol] (activates), JNK [cytosol] (activates), AKT [cytosol] (activates)
   JNK activates KLF4. AKT activates KLF4. ERK activates KLF4.
- MKK6 [cytosol]: level 1 if S_20 = 1; otherwise 0
   inputs: MEKK4 [cytosol] (activates)
   MEKK4 activates MEKK6.
- JNK [cytosol]: level 1 if S_20 = 1 or S_32 = 1; otherwise 0
   inputs: MKK7 [cytosol] (activates), MEKK4 [cytosol] (activates)
   MEKK4 activates JNK. MEKK7 activates JNK.
- ATF2 [cytosol]: level 1 if S_30 = 1 or S_57 = 1 or S_55 = 1; otherwise 0
   inputs: P38 [cytosol] (activates), ERK [cytosol] (activates), JNK [cytosol] (activates)
   JNK activates ATF2. ERK activates ATF2. P38 activates ATF2.
- MKK7 [cytosol]: level 1 if S_9 = 1; otherwise 0
   inputs: MEKK1 [cytosol] (activates)
   MEKK1 activates MKK7.
- uPA/PLAT [cytosol]: level 1 if S_18 = 1; otherwise 0
   inputs: uPAR [cytosol] (activates)
   uPAR activates uPA/PLAT.
- FAK [cytosol]: level 1 if S_61 = 1 or S_46 = 1; otherwise 0
   inputs: Itga1 [cytosol] (activates), RAP1 [cytosol] (activates)
   Itga1 activates FAK. RAP1 activates FAK.
- PI3K [cytosol]: level 1 if S_6 = 1; otherwise 0
   inputs: TrkA [cytosol] (activates)
   TrkA activates PI3K.
- Plasmin [cytosol]: level 1 if S_34 = 1; otherwise 0
   inputs: uPA/PLAT [cytosol] (activates)
   uPA/PLAT activates Plasmin.
- KLF5 [cytosol]: level 1 if S_57 = 1 or S_51 = 1 or S_8 = 1; otherwise 0
   inputs: ERK [cytosol] (activates), P53 [cytosol] (activates), AKT [cytosol] (activates)
   AKT activates KLF5. ERK activates KLF5. P53 activates KKLF5.
- ARC [cytosol]: level 1 if S_45 = 1 or S_43 = 1; otherwise 0
   inputs: CREB [cytosol] (activates), Egr1 [cytosol] (activates)
   Egr1 activates ARC. CREB activates ARC.
- C3G [cytosol]: level 1 if S_2 = 1; otherwise 0
   inputs: FRS2 [cytosol] (activates)
   FRS2 activates C3G.
- Ca2+ [cytosol]: level 1 if S_47 = 1; otherwise 0
   inputs: PLC [cytosol] (activates)
   PLC activates Ca2+.
- FOS [cytosol]: level 1 if S_51 = 1 or S_57 = 1 or S_30 = 1; otherwise 0
   inputs: ERK [cytosol] (activates), JNK [cytosol] (activates), AKT [cytosol] (activates)
   AKT activates FOS. ERK activates FOS. JNK activates FOS.
- Egr1 [cytosol]: level 1 if S_51 = 1 or S_30 = 1 or S_57 = 1; otherwise 0
   inputs: ERK [cytosol] (activates), JNK [cytosol] (activates), AKT [cytosol] (activates)
   JNK activates Egr1. AKT activates Egr1. ERK activates Egr1.
- KLF6 [cytosol]: level 1 if S_30 = 1 or S_8 = 1; otherwise 0
   inputs: P53 [cytosol] (activates), JNK [cytosol] (activates)
   P53 activates KLF6. JNK activates KLF6.
- CREB [cytosol]: level 1 if S_24 = 1 or S_22 = 1 or S_51 = 1; otherwise 0
   inputs: MSK1/2 [cytosol] (activates), RSK [cytosol] (activates), AKT [cytosol] (activates)
   RSK activates CREB. MSK1/2 activates CREB. AKT activates CREB.
- RAP1 [cytosol]: level 1 if S_40 = 1; otherwise 0
   inputs: C3G [cytosol] (activates)
   C3G activates RAP1.
- PLC [cytosol]: level 1 if S_16 = 1 or S_6 = 1; otherwise 0
   inputs: G(i/o) [cytosol] (activates), TrkA [cytosol] (activates)
   TrkA activates PLC. G(i/o) activates PLC.
- RAF [cytosol]: level 1 if S_1 = 1 or S_49 = 1; otherwise 0
   inputs: PKC [cytosol] (activates), RAS [cytosol] (activates)
   RAS activates RAF. PKC activates RAF.
- PKC [cytosol]: level 1 if S_41 = 1 or S_19 = 1; otherwise 0
   inputs: DAG [cytosol] (activates), Ca2+ [cytosol] (activates)
   Ca2+ activates PKC. DAG activates PKC.
- CITED2 [cytosol]: level 1 if S_45 = 1 or S_8 = 1 or S_57 = 1; otherwise 0
   inputs: CREB [cytosol] (activates), ERK [cytosol] (activates), P53 [cytosol] (activates)
   ERK activates CITED2. CREB activates CITED2. P53 activates CITED2.
- AKT [cytosol]: level 1 if S_36 = 1; otherwise 0
   inputs: PI3K [cytosol] (activates)
   PI3K activates AKT.
- Maff [cytosol]: level 1 if S_57 = 1 or S_30 = 1 or S_31 = 1; otherwise 0
   inputs: ATF2 [cytosol] (activates), ERK [cytosol] (activates), JNK [cytosol] (activates)
   ATF2 actvivates Maff. ERK activates Maff. JNK activates Maff.
- ECM [cytosol]: level 1 if S_5 = 1; otherwise 0
   inputs: Mmp3/10 [cytosol] (activates)
   Mmp3/10 activates ECM.
- RAC1 [cytosol]: level 1 if S_1 = 1; otherwise 0
   inputs: RAS [cytosol] (activates)
   RAS activates RAC1.
- P38 [cytosol]: level 1 if S_27 = 1 or S_29 = 1; otherwise 0
   inputs: Mapk3k [cytosol] (activates), MKK6 [cytosol] (activates)
   MKK6 activates P38. Mapk3k activates P38.
- MYC [cytosol]: level 1 if S_30 = 1 or S_57 = 1 or S_51 = 1; otherwise 0
   inputs: ERK [cytosol] (activates), JNK [cytosol] (activates), AKT [cytosol] (activates)
   AKT activates MYC. ERK activates MYC. JNK activates MYC.
- ERK [cytosol]: level 1 if S_60 = 1; otherwise 0
   inputs: MEK [cytosol] (activates)
   MEK activates ERK.
- ETS1 [cytosol]: level 1 if S_30 = 1 or S_57 = 1; otherwise 0
   inputs: ERK [cytosol] (activates), JNK [cytosol] (activates)
   JNK activates ETS1. ERK activates ETS1.
- SRF [cytosol]: level 1 if S_22 = 1; otherwise 0
   inputs: RSK [cytosol] (activates)
   RSK activates SRF.
- MEK [cytosol]: level 1 if S_48 = 1 or S_9 = 1; otherwise 0
   inputs: MEKK1 [cytosol] (activates), RAF [cytosol] (activates)
   RAF activates MEK. MEKK1 activates MEK.
- Itga1 [cytosol]: level 1 if S_53 = 1; otherwise 0
   inputs: ECM [cytosol] (activates)
   ECM activates Itga1.
- GRB2 [cytosol]: level 1 if S_13 = 1; otherwise 0
   inputs: SHC [cytosol] (activates)
   SHC activates GRB2.

This is PC12 Cell Differentiation (SBML model, repository sybila/bn-ck-analysis).

Publication: PMID 27148350

The nerve growth factor NGF has been shown to cause cell fate decisions toward either differentiation or proliferation depending on the relative activity of downstream pERK, pAKT, or pJNK signaling. However, how these protein signals are translated into and fed back from transcriptional activity to complete cellular differentiation over a time span of hours to days is still an open question. Comparing the time-resolved transcriptome response of NGF- or EGF-stimulated PC12 cells over 24 h in combination with protein and phenotype data we inferred a dynamic Boolean model capturing the temporal sequence of protein signaling, transcriptional response and subsequent autocrine feedback. Network topology was optimized by fitting the model to time-resolved transcriptome data under MEK, PI3K, or JNK inhibition. The integrated model confirmed the parallel use of MAPK/ERK, PI3K/AKT, and JNK/JUN for PC12 cell differentiation. Redundancy of cell signaling is demonstrated from the inhibition of the different MAPK pathways. As suggested in silico and confirmed in vitro, differentiation was substantially suppressed under JNK inhibition, yet delayed only under MEK/ERK inhibition. Most importantly, we found that positive transcriptional feedback induces bistability in the cell fate switch. De novo gene expression was necessary to activate autocrine feedback that caused Urokinase-Type Plasminogen Activator (uPA) Receptor signaling to perpetuate the MAPK activity, finally resulting in the expression of late, differentiation related genes. Thus, the cellular decision toward differentiation depends on the establishment of a transcriptome-induced positive feedback between protein signaling and gene expression thereby constituting a robust control between proliferation and differentiation.